Reaction: betaine aldehyde (CHEBI:15710) + water (CHEBI:15377) + NAD(1-) (CHEBI:57540) => glycine betaine (CHEBI:17750) + 2 hydron (CHEBI:15378) + NADH(2-) (CHEBI:57945)

Mechanism proposal 1 (rating 3 of 3): Cys297 initiates a nucleophilic attack on the carbonyl carbon of betaine aldehyde, giving a negatively charged tetrahedral transition state. This is stabilised by the oxyanion hole. The oxyanion collapses and a hydride ion is transferred to NAD+. A hydroxide ion initiates a nucleophilic attack on the carbonyl of the now covalently bound substrate, again forming an oxyanion. When this collapses, the substrate-enzyme bond is broken.
Step 1. Cys297 initiates a nucleophilic attack on the carbonyl carbon of betaine aldehyde in an addition reaction.
Step 2. The oxyanion collapses, eliminating a hydride ion, which adds to NAD.
Step 3. Glu263 deprotonates water, which initiates a nucleophilic attack on the carbonyl carbon of the covalently bound substrate in an addition reaction.
Step 4. The oxyanion collapses, eliminating Cys297.
Step 5. Water deprotonates Glu263 in an inferred return step.
Chemical components: bimolecular nucleophilic addition, enzyme-substrate complex formation, inferred reaction step, native state of enzyme regenerated, hydride transfer, enzyme-substrate complex cleavage, aromatic bimolecular nucleophilic addition, unimolecular elimination by the conjugate base, proton transfer
References: (PMID:9862807); (PMID:9792097); (PMID:19013472)

Catalytic residues:
- Asn166 (Asn166 in PDB 1a4s chain A, CATH 3.40.605.10), main-N: electrostatic stabiliser, hydrogen bond donor
- Glu263 (Glu263 in PDB 1a4s chain A, CATH 3.40.605.10): hydrogen bond acceptor, hydrogen bond donor, proton acceptor, proton donor
- Glu477 (Glu477 in PDB 1a4s chain A): proton acceptor, proton donor, proton relay
- Cys297 (Cys297 in PDB 1a4s chain A, CATH 3.40.309.10): covalently attached, nucleofuge, nucleophile

The enzyme is betaine-aldehyde dehydrogenase (EC 1.2.1.8), M-CSA entry 100. Reference protein: aldh9A1 (P56533) of Gadus morhua subsp. callarias (Baltic cod) (Gadus callarias).
Aldehyde dehydrogenases (ALDHs) catalyse the irreversible oxidation of a broad range of aldehydes to the corresponding acids. The substrates that ALDH work on include aliphatic and aromatic aldehydes, but also 2-enoic, 2-hydroxy, and 2-halogenated aldehydes. ALDHs are important components of cellular pathways that metabolise aldehydes and they have been ascribed important functions in cellular detoxification and defence systems.
